Organism: Homo sapiens

Receptors in cell-cell communication lists:
1. CCR9 (C-C chemokine receptor type 9): listed by Baccin 2019 (via LIANA), CellCall (via LIANA), CellChatDB (via LIANA), CellChatDB v2, CellPhoneDB (via LIANA), CellPhoneDB v5, CellTalkDB, Cellinker (via LIANA), ConnectomeDB2025, EMBRACE (via LIANA), Guide to Pharmacology (via LIANA), HPMR (via LIANA), ICELLNET (via LIANA), ICELLNET v2, Kirouac 2010 (via LIANA), LIANA consensus, LRdb, NicheNet v1, NicheNet v2, OmniPath ligrecextra, Pavlicev 2017, Qiao 2014, Ramilowski 2015, connectomeDB2020, iTALK; CCL signalling; secreted signaling; KEGG: hsa04060; Signaling by Chemokines; ligand-receptor; Chemokine: CC; secreted ligand; literature supported; stimulation; cytokine; PMID 24218476, 22633458, 10699158, 11159507, 10229797, 10498628
2. ACKR4 (Atypical chemokine receptor 4): listed by CellChatDB (via LIANA), CellChatDB v2, CellPhoneDB (via LIANA), CellPhoneDB v5, CellTalkDB, Cellinker (via LIANA), ConnectomeDB2025, EMBRACE (via LIANA), Guide to Pharmacology (via LIANA), ICELLNET (via LIANA), ICELLNET v2, LIANA consensus, LRdb, NicheNet v1, NicheNet v2, OmniPath ligrecextra, Pavlicev 2017, Ramilowski 2015, connectomeDB2020, iTALK; CCL signalling; secreted signaling; KEGG: hsa04060; Signaling by Chemokines; ligand-receptor; Chemokine: CC; secreted ligand; literature supported; stimulation; cytokine; PMID 24218476, 22633458, 23341447, 10706668, 32480426
3. CCR10 (C-C chemokine receptor type 10): listed by Baccin 2019 (via LIANA), CellCall (via LIANA), CellTalkDB, Cellinker (via LIANA), ConnectomeDB2025, EMBRACE (via LIANA), LIANA consensus, LRdb, NicheNet v1, NicheNet v2, OmniPath ligrecextra, Qiao 2014, Ramilowski 2015, connectomeDB2020, iTALK; secreted ligand; literature supported; predicted; stimulation; cytokine; PMID 10706668
4. ACKR2 (Atypical chemokine receptor 2): listed by CellTalkDB, Cellinker (via LIANA), EMBRACE (via LIANA), LIANA consensus, LRdb, NicheNet v1, NicheNet v2, OmniPath ligrecextra, Ramilowski 2015, connectomeDB2020, iTALK; secreted ligand; literature supported; predicted; stimulation; cytokine; PMID 10706668
5. ADRA2A (Alpha-2A adrenergic receptor): listed by CellTalkDB, LIANA consensus, LRdb, NicheNet v1, OmniPath ligrecextra; predicted; PMID 32196115
6. GRM7 (Metabotropic glutamate receptor 7): listed by CellTalkDB, LIANA consensus, LRdb, NicheNet v1, OmniPath ligrecextra; predicted; PMID 32196115
7. MTNR1A (Melatonin receptor type 1A): listed by CellTalkDB, LIANA consensus, LRdb, NicheNet v1, OmniPath ligrecextra; predicted; PMID 32196115
8. ACKR3 (Atypical chemokine receptor 3): listed by NicheNet v1; predicted
9. ADORA1 (Adenosine receptor A1): listed by NicheNet v1; predicted
10. ADORA3 (Adenosine receptor A3): listed by NicheNet v1; predicted
11. ADRA2B (Alpha-2B adrenergic receptor): listed by NicheNet v1; predicted
12. ADRA2C (Alpha-2C adrenergic receptor): listed by NicheNet v1; predicted
13. AGTR2 (Type-2 angiotensin II receptor): listed by NicheNet v1; predicted
14. APLNR (Apelin receptor): listed by NicheNet v1; predicted
15. BDKRB1 (B1 bradykinin receptor): listed by NicheNet v1; predicted
16. BDKRB2 (B2 bradykinin receptor): listed by NicheNet v1; predicted
17. C3AR1 (C3a anaphylatoxin chemotactic receptor): listed by NicheNet v1; predicted
18. C5AR1 (C5a anaphylatoxin chemotactic receptor 1): listed by NicheNet v1; predicted
19. CASR (Extracellular calcium-sensing receptor): listed by NicheNet v1; predicted
20. CCBP2: listed by Qiao 2014
21. CCR1 (C-C chemokine receptor type 1): listed by NicheNet v1; predicted
22. CCR2 (C-C chemokine receptor type 2): listed by NicheNet v1; predicted
23. CCR3 (C-C chemokine receptor type 3): listed by NicheNet v1; predicted
24. CCR4 (C-C chemokine receptor type 4): listed by NicheNet v1; predicted
25. CCR5 (C-C chemokine receptor type 5): listed by NicheNet v1; predicted
26. CCR6 (C-C chemokine receptor type 6): listed by NicheNet v1; predicted
27. CCR7 (C-C chemokine receptor type 7): listed by NicheNet v1; predicted
28. CCR8 (C-C chemokine receptor type 8): listed by NicheNet v1; predicted
29. CCRL1: listed by Qiao 2014
30. CHRM2 (Muscarinic acetylcholine receptor M2): listed by NicheNet v1; predicted
31. CHRM4 (Muscarinic acetylcholine receptor M4): listed by NicheNet v1; predicted
32. CNR1 (Cannabinoid receptor 1): listed by NicheNet v1; predicted
33. CNR2 (Cannabinoid receptor 2): listed by NicheNet v1; predicted
34. CXCR1 (C-X-C chemokine receptor type 1): listed by NicheNet v1; predicted
35. CXCR2 (C-X-C chemokine receptor type 2): listed by NicheNet v1; predicted
36. CXCR3 (C-X-C chemokine receptor type 3): listed by NicheNet v1; predicted
37. CXCR4 (C-X-C chemokine receptor type 4): listed by NicheNet v1; predicted
38. CXCR5 (C-X-C chemokine receptor type 5): listed by NicheNet v1; predicted
39. CXCR6 (C-X-C chemokine receptor type 6): listed by NicheNet v1; predicted
40. DRD2 (Dopamine receptor D2): listed by NicheNet v1; predicted
41. DRD3 (Dopamine receptor D3): listed by NicheNet v1; predicted
42. DRD4 (Dopamine receptor D4): listed by NicheNet v1; predicted
43. FPR1 (N-formyl peptide receptor 1): listed by NicheNet v1; predicted
44. FPR2 (N-formyl peptide receptor 2): listed by NicheNet v1; predicted
45. GABBR1 (Gamma-aminobutyric acid type B receptor subunit 1): listed by NicheNet v1; predicted
46. GABBR2 (Gamma-aminobutyric acid type B receptor subunit 2): listed by NicheNet v1; predicted
47. GALR1 (Galanin receptor type 1): listed by NicheNet v1; predicted
48. GALR2 (Galanin receptor type 2): listed by NicheNet v1; predicted
49. GALR3 (Galanin receptor type 3): listed by NicheNet v1; predicted
50. GPER1 (G protein-coupled estrogen receptor 1): listed by NicheNet v1; predicted
51. GPR17 (Uracil nucleotide/cysteinyl leukotriene receptor): listed by NicheNet v1; predicted
52. GPR18 (N-arachidonyl glycine receptor): listed by NicheNet v1; predicted
53. GPR55 (G protein-coupled receptor 55): listed by NicheNet v1; predicted
54. GRM2 (Metabotropic glutamate receptor 2): listed by NicheNet v1; predicted
55. GRM3 (Metabotropic glutamate receptor 3): listed by NicheNet v1; predicted
56. GRM4 (Metabotropic glutamate receptor 4): listed by NicheNet v1; predicted
57. GRM6 (Metabotropic glutamate receptor 6): listed by NicheNet v1; predicted
58. GRM8 (Metabotropic glutamate receptor 8): listed by NicheNet v1; predicted
59. HCAR1 (Hydroxycarboxylic acid receptor 1): listed by NicheNet v1; predicted
60. HCAR2 (Hydroxycarboxylic acid receptor 2): listed by NicheNet v1; predicted
61. HCAR3 (Hydroxycarboxylic acid receptor 3): listed by NicheNet v1; predicted
62. HRH3 (Histamine H3 receptor): listed by NicheNet v1; predicted
63. HRH4 (Histamine H4 receptor): listed by NicheNet v1; predicted
64. HTR1A (5-hydroxytryptamine receptor 1A): listed by NicheNet v1; predicted
65. HTR1B (5-hydroxytryptamine receptor 1B): listed by NicheNet v1; predicted
66. HTR1D (5-hydroxytryptamine receptor 1D): listed by NicheNet v1; predicted
67. HTR1F (5-hydroxytryptamine receptor 1F): listed by NicheNet v1; predicted
68. HTR5A (5-hydroxytryptamine receptor 5A): listed by NicheNet v1; predicted
69. LPAR1 (Lysophosphatidic acid receptor 1): listed by NicheNet v1; predicted
70. LPAR2 (Lysophosphatidic acid receptor 2): listed by NicheNet v1; predicted
71. LPAR3 (Lysophosphatidic acid receptor 3): listed by NicheNet v1; predicted
72. LPAR5 (Lysophosphatidic acid receptor 5): listed by NicheNet v1; predicted
73. MCHR1 (Melanin-concentrating hormone receptor 1): listed by NicheNet v1; predicted
74. MTNR1B (Melatonin receptor type 1B): listed by NicheNet v1; predicted
75. NMUR1 (Neuromedin-U receptor 1): listed by NicheNet v1; predicted
76. NMUR2 (Neuromedin-U receptor 2): listed by NicheNet v1; predicted
77. NPBWR1 (Neuropeptides B/W receptor type 1): listed by NicheNet v1; predicted
78. NPY1R (Neuropeptide Y receptor type 1): listed by NicheNet v1; predicted
79. NPY2R (Neuropeptide Y receptor type 2): listed by NicheNet v1; predicted
80. NPY4R (Neuropeptide Y receptor type 4): listed by NicheNet v1; predicted
81. NPY5R (Neuropeptide Y receptor type 5): listed by NicheNet v1; predicted
82. OPRD1 (Delta-type opioid receptor): listed by NicheNet v1; predicted
83. OPRK1 (Kappa-type opioid receptor): listed by NicheNet v1; predicted
84. OPRL1 (Nociceptin receptor): listed by NicheNet v1; predicted
85. OPRM1 (Mu-type opioid receptor): listed by NicheNet v1; predicted
86. OXGR1 (2-oxoglutarate receptor 1): listed by NicheNet v1; predicted
87. P2RY12 (P2Y purinoceptor 12): listed by NicheNet v1; predicted
88. P2RY13 (P2Y purinoceptor 13): listed by NicheNet v1; predicted
89. P2RY14 (P2Y purinoceptor 14): listed by NicheNet v1; predicted
90. P2RY4 (P2Y purinoceptor 4): listed by NicheNet v1; predicted
91. PTGDR2 (Prostaglandin D2 receptor 2): listed by NicheNet v1; predicted
92. PTGER3 (Prostaglandin E2 receptor EP3 subtype): listed by NicheNet v1; predicted
93. RXFP3 (Relaxin-3 receptor 1): listed by NicheNet v1; predicted
94. RXFP4 (Relaxin-3 receptor 2): listed by NicheNet v1; predicted
95. S1PR1 (Sphingosine 1-phosphate receptor 1): listed by NicheNet v1; predicted
96. S1PR2 (Sphingosine 1-phosphate receptor 2): listed by NicheNet v1; predicted
97. S1PR3 (Sphingosine 1-phosphate receptor 3): listed by NicheNet v1; predicted
98. S1PR4 (Sphingosine 1-phosphate receptor 4): listed by NicheNet v1; predicted
99. S1PR5 (Sphingosine 1-phosphate receptor 5): listed by NicheNet v1; predicted
100. SSTR1 (Somatostatin receptor type 1): listed by NicheNet v1; predicted
101. SSTR2 (Somatostatin receptor type 2): listed by NicheNet v1; predicted
102. SSTR3 (Somatostatin receptor type 3): listed by NicheNet v1; predicted
103. SSTR4 (Somatostatin receptor type 4): listed by NicheNet v1; predicted
104. SSTR5 (Somatostatin receptor type 5): listed by NicheNet v1; predicted
105. SUCNR1 (Succinate receptor 1): listed by NicheNet v1; predicted
106. TAS2R1 (Taste receptor type 2 member 1): listed by NicheNet v1; predicted
107. TAS2R10 (Taste receptor type 2 member 10): listed by NicheNet v1; predicted
108. TAS2R13 (Taste receptor type 2 member 13): listed by NicheNet v1; predicted
109. TAS2R14 (Taste receptor type 2 member 14): listed by NicheNet v1; predicted
110. TAS2R16 (Taste receptor type 2 member 16): listed by NicheNet v1; predicted
111. TAS2R3 (Taste receptor type 2 member 3): listed by NicheNet v1; predicted
112. TAS2R31 (Taste receptor type 2 member 31): listed by NicheNet v1; predicted
113. TAS2R38 (Taste receptor type 2 member 38): listed by NicheNet v1; predicted
114. TAS2R39 (Taste receptor type 2 member 39): listed by NicheNet v1; predicted
115. TAS2R4 (Taste receptor type 2 member 4): listed by NicheNet v1; predicted
116. TAS2R40 (Taste receptor type 2 member 40): listed by NicheNet v1; predicted
117. TAS2R41 (Taste receptor type 2 member 41): listed by NicheNet v1; predicted
118. TAS2R46 (Taste receptor type 2 member 46): listed by NicheNet v1; predicted
119. TAS2R60 (Taste receptor type 2 member 60): listed by NicheNet v1; predicted
120. TAS2R7 (Taste receptor type 2 member 7): listed by NicheNet v1; predicted

Ligand: CCL25
Protein name: C-C motif chemokine 25